Organism: Marinobacter nauticus (strain ATCC 700491 / DSM 11845 / VT8) (Marinobacter aquaeolei)

Sub-pathway: glycine from L-serine
Step 1 of 1: Serine hydroxymethyltransferase, gene glyA (Maqu_0841), UniProt A1TYW8, EC 2.1.2.1
  (6R)-5,10-methylene-5,6,7,8-tetrahydrofolate + glycine + H2O = (6S)-5,6,7,8-tetrahydrofolate + L-serine [RHEA:15481]
  Cofactors: pyridoxal 5'-phosphate
  Location: Cytoplasm
  Function: Catalyzes the reversible interconversion of serine and glycine with tetrahydrofolate (THF) serving as the one-carbon carrier. This reaction serves as the major source of one-carbon groups required for the biosynthesis of purines, thymidylate, methionine, and other important biomolecules. Also exhibits THF-independent aldolase activity toward beta-hydroxyamino acids, producing glycine and aldehydes, via a retro-aldol mechanism.
  Evidence for the pathway: by sequence model

Pathway: glycine biosynthesis (amino-acid biosynthesis) in Marinobacter nauticus (strain ATCC 700491 / DSM 11845 / VT8) (Marinobacter aquaeolei).
